methylphenyl carbinol
Pediculus humanus corporis, Comparative Toxicogenomics Database, MeSH C002017

Methylphenyl carbinol results in increased activity of protein:
- PHUM_PHUM225140 (PMID 26494014)

Interactions in context:
- PHUM_PHUM213810 protein promotes the reaction [methylphenyl carbinol results in increased activity of PHUM_PHUM225140 protein] (PMID 26494014)

Effects on cell and tissue processes:
- methylphenyl carbinol results in increased positive regulation of chemorepellent activity (PMID 26494014)
